# GTP phosphohydrolase
KEGG reaction R00335

Equation:
GTP + H2O <=> GDP + Orthophosphate

Compounds:
H2O (C00001, H2O)
Orthophosphate (C00009, H3PO4)
GDP (C00035, C10H15N5O11P2)
GTP (C00044, C10H16N5O14P3)

Substrate-product pairs:
GDP / GTP (RC00002)

Pathways:
Purine metabolism (map00230)
Metabolic pathways (map01100)
Nucleotide metabolism (map01232)

Enzymes:
apyrase (EC 3.6.1.5)
3.6.1.47 Transferred to (EC 3.6.5.1)
small monomeric GTPase (EC 3.6.5.2)
protein-synthesizing GTPase (EC 3.6.5.3)
signal-recognition-particle GTPase (EC 3.6.5.4)
dynamin GTPase (EC 3.6.5.5)
tubulin GTPase (EC 3.6.5.6)

Orthologs:
apyrase (ENTPD1_3_8, CD39, K01510): human ENTPD8, ENTPD1, ENTPD3; Arabidopsis AT1G14230, AT1G14240, AT1G14250, AT2G02970
apyrase (APY, K14641): Arabidopsis APY1, APY2
Golgi apyrase (YND1, K14642): budding yeast YND1

Comment:
also hydrolyzing GDP (ec 3.6.1.5, see R00328)
signalling (ec 3.6.5.1)
cell-regulating (ec 3.6.5.2)
mRNA-translation-assisting (ec 3.6.5.3)
protein-synthesis-assisting (ec 3.6.5.4)
vesicle-releasing (ec 3.6.5.5)
microtubule-releasing (ec 3.6.5.6)

Cross-references:
RHEA: 19672
